Organism: Biomphalaria glabrata (Bloodfluke planorb) (Freshwater snail)

Member: Glycoprotein-N-acetylgalactosamine 3-beta-galactosyltransferase 1, UniProt A0A2C9JXL4, EC 2.4.1.122
  an N-acetyl-alpha-D-galactosaminyl derivative + UDP-alpha-D-galactose = a beta-D-galactosyl-(1->3)-N-acetyl-alpha-D-galactosaminyl derivative + UDP + H(+) [RHEA:15621] PMID:36677618
  Cofactors: Mn(2+)
  Location: Membrane; Single-pass type II membrane protein
  Evidence for the pathway: experimental (PMID:36677618)
Member: Polypeptide N-acetylgalactosaminyltransferase, UniProt S5S833, EC 2.4.1.41
  L-seryl-[protein] + UDP-N-acetyl-alpha-D-galactosamine = a 3-O-[N-acetyl-alpha-D-galactosaminyl]-L-seryl-[protein] + UDP + H(+) [RHEA:23956] PMID:23877648, PMID:25338825
  L-threonyl-[protein] + UDP-N-acetyl-alpha-D-galactosamine = a 3-O-[N-acetyl-alpha-D-galactosaminyl]-L-threonyl-[protein] + UDP + H(+) [RHEA:52424] PMID:23877648, PMID:25338825, PMID:31396754
  Cofactors: Mn(2+)
  Regulation: No change in activity by addition of up to 10% methanol or glycerol, or 5% acetonitrile. 40% reduction in activity by 10% acetonitrile or by lyophilization. Activity requires divalent cations, the best being Mn(2+) (10-20 mM), followed by Co(2+), Mg(2+) and Ca(2+). Loss of activity with Cu(2+) or in the presence of EDTA (PubMed:23877648). Inhibited by UDP, but not by UMP, UTP, ADP or GDP nucleotides. No inhibition by galactose, N-acetylglucosamine or N-acetylgalactosamine sugars (PubMed:31396754).
  Location: Golgi apparatus membrane; Single-pass type II membrane protein
  Evidence for the pathway: experimental (PMID:23877648, PMID:25338825, PMID:31396754)

Pathway: protein glycosylation (protein modification) in Biomphalaria glabrata (Bloodfluke planorb) (Freshwater snail).
